CoB,CoM,ferredoxin:coenzyme F420 oxidoreductase
KEGG reaction R11928

Equation:
Coenzyme B + Coenzyme M + 2 Coenzyme F420 + 2 Reduced ferredoxin + 2 H+ <=> Coenzyme M 7-mercaptoheptanoylthreonine-phosphate heterodisulfide + 2 Reduced coenzyme F420 + 2 Oxidized ferredoxin

Compounds:
H+ (C00080, H)
Reduced ferredoxin (C00138)
Oxidized ferredoxin (C00139)
Coenzyme F420 (C00876, C29H36N5O18P)
Reduced coenzyme F420 (C01080, C29H38N5O18P)
Coenzyme M (C03576, C2H6O3S2)
Coenzyme B (C04628, C11H22NO7PS)
Coenzyme M 7-mercaptoheptanoylthreonine-phosphate heterodisulfide (C04832, C13H26NO10PS3)

Substrate-product pairs:
Coenzyme M / Coenzyme M 7-mercaptoheptanoylthreonine-phosphate heterodisulfide (RC00011)
Coenzyme B / Coenzyme M 7-mercaptoheptanoylthreonine-phosphate heterodisulfide (RC00011)

Pathways:
Methane metabolism (map00680)
Metabolic pathways (map01100)
Microbial metabolism in diverse environments (map01120)
Carbon metabolism (map01200)

Modules:
Methanogenesis, methanol => methane (M00356)
Methanogenesis, acetate => methane (M00357)
Methanogenesis, methylamine/dimethylamine/trimethylamine => methane (M00563)
Methanogenesis, CO2 => methane (M00567)

Enzymes:
coenzyme F420:CoB-CoM heterodisulfide,ferredoxin reductase (EC 1.8.98.4)

Orthologs:
heterodisulfide reductase subunit A2 (hdrA2, K03388)
heterodisulfide reductase subunit B2 (hdrB2, K03389)
heterodisulfide reductase subunit C2 (hdrC2, K03390)

Cross-references:
RHEA: 55747
